phosphatidylserine biosynthesis I

1 reaction in ModelSEED biochemistry, ordered through shared intermediates.

1. phosphatidylcholine-serine O-phosphatidyltransferase (rxn20991): L-Serine + Lecithin <=> Choline + L-1-PHOSPHATIDYL-SERINE. EC 2.7.8.-

Classes: Phosphatidylserine Biosynthesis; Phospholipid Biosynthesis; Fatty Acid and Lipid Biosynthesis